Organism: Chlorobium phaeobacteroides (strain BS1)

Sub-pathway: pyridoxine 5'-phosphate from D-erythrose 4-phosphate
Step 5 of 5: Pyridoxine 5'-phosphate synthase, gene pdxJ (Cphamn1_1867), UniProt B3ELU3, EC 2.6.99.2
  3-amino-2-oxopropyl phosphate + 1-deoxy-D-xylulose 5-phosphate = pyridoxine 5'-phosphate + phosphate + 2 H2O + H(+) [RHEA:15265]
  Location: Cytoplasm
  Evidence for the pathway: by sequence model

Pathway: pyridoxine 5'-phosphate biosynthesis (cofactor biosynthesis) in Chlorobium phaeobacteroides (strain BS1).
